dibenzofuran + NADH + O2 + H(+) = biphenyl-2,2',3-triol + NAD(+)
Rhea reaction RHEA:42460

Participants:
- dibenzofuran: CHEBI:28145; formula C12H8O, charge 0; SMILES c1ccc2c(c1)oc1ccccc12
- NADH [NADH(2−)]: CHEBI:57945; formula C21H27N7O14P2, charge -2; SMILES NC(=O)C1=CN([C@@H]2O[C@H](COP(=O)([O-])OP(=O)([O-])OC[C@H]3O[C@@H](n4cnc5c(N)ncnc54)[C@H](O)[C@@H]3O)[C@@H](O)[C@H]2O)C=CC1
- O2 [dioxygen]: CHEBI:15379; formula O2, charge 0; SMILES O=O
- H(+) [hydron]: CHEBI:15378; formula H, charge 1; SMILES [H+]
- biphenyl-2,2',3-triol: CHEBI:28517; formula C12H10O3, charge 0; SMILES Oc1ccccc1-c1cccc(O)c1O
- NAD(+) [NAD(1−)]: CHEBI:57540; formula C21H26N7O14P2, charge -1; SMILES NC(=O)c1ccc[n+]([C@@H]2O[C@H](COP(=O)([O-])OP(=O)([O-])OC[C@H]3O[C@@H](n4cnc5c(N)ncnc54)[C@H](O)[C@@H]3O)[C@@H](O)[C@H]2O)c1
Reaction SMILES (left to right): C1=CC=C2C(=C1)OC1=CC=CC=C12.NC(=O)C1=CN([C@@H]2O[C@H](COP(=O)([O-])OP(=O)([O-])OC[C@H]3O[C@@H](N4C=NC5=C4N=CN=C5N)[C@H](O)[C@@H]3O)[C@@H](O)[C@H]2O)C=CC1.O=O.[H+]>>OC1=CC=CC=C1C1=CC=CC(O)=C1O.NC(=O)C1=CC=C[N+]([C@@H]2O[C@H](COP(=O)([O-])OP(=O)([O-])OC[C@H]3O[C@@H](N4C=NC5=C4N=CN=C5N)[C@H](O)[C@@H]3O)[C@@H](O)[C@H]2O)=C1
Status: approved, chemically balanced.
Gene Ontology function: GO:0018610 dibenzofuran 4,4a-dioxygenase activity
Cross-references: MetaCyc R606-RXN; KEGG R05434

Literature: PMID:8407823
